Pathway figure: EBV latent and lytic proteins on inhibition of apoptosis
Paper: Viral-Targeted Strategies Against EBV-Associated Lymphoproliferative Diseases. Kwai Fung Hui, et al. Front Oncol. 2019;9:81. PMC6400835, F5

Caption: Effects of EBV latent and lytic proteins on inhibition of apoptosis. EBNA-1 interacts with the HAUSP to destabilize and degrade p53. EBNA-2 antagonizes TGF-β-mediated growth arrest in LCLs. LMP-1 upregulates Bcl-2 and promotes the growth of BL through the activation of NF-kB signaling pathway. EBNA-3A upregulates Hsp70 chaperones to suppress the apoptosis in exposure to cytotoxic agents. EBNA-3C can suppress p53-dependent apoptosis through repressing the transcription of p53 and promoting its degradation. EBNA-3C also hinders the E2F1-mediated apoptosis induced by DNA damage response through inhibiting the DNA binding activity of E2F1 and promoting its proteolysis. EBNA-3C also interacts with Bcl-6 and releases the Bcl-2 to suppress apoptosis. EBNA-3A and -3C can co-operate to repress the expression of p16INK4a and Bim to promote cell proliferation. Zta can induce the expression of vascular endothelial growth factor (VEGF) to promote the growth of LCL.
